ELOVL6 (Homo sapiens): relations recorded in Recon X
These relations were computed from reaction records, so a cited paper may support only one of the underlying steps.

ELOVL6 catalyses a step that follows the step catalysed by ACAA2 [PMID 6361812, 8132483, 14598172, 20195903, 20490924]; ACADM [PMID 6361812, 8132483, 14598172, 20195903, 20490924]; ACSM1 [PMID 3297476, 6361812, 8132483, 11470804, 14598172]; BBOX1 [PMID 6361812, 8132483, 9753662, 14598172]; CPT1A [PMID 44, 3955080, 6361812, 7551818, 7977144, 8132483 and 31 more]; CPT1B [PMID 44, 3955080, 6361812, 7551818, 7977144, 8132483 and 31 more]; CPT1C [PMID 44, 3955080, 6361812, 7551818, 7977144, 8132483 and 31 more]; CPT2 [PMID 44, 3955080, 6361812, 7551818, 7977144, 8132483 and 31 more]; ECHS1 [PMID 6361812, 8132483, 14598172, 20195903, 20490924]; HADH [PMID 6361812, 8132483, 14598172, 20195903, 20490924]; IDH1 [PMID 1735445, 1988962, 2355017, 6361812, 7892212, 8132483 and 1 more]; IDH2 [PMID 1735445, 1988962, 2355017, 6361812, 7892212, 8132483 and 1 more]; SLC22A5 [PMID 6361812, 8132483, 9933568, 12827517, 12883891, 14598172]; SLC25A20 [PMID 6361812, 8132483, 14598172].
ELOVL6 catalyses a step that precedes the step catalysed by CPT1A [PMID 6361812, 8132483, 9691089, 11567032, 14598172, 18175080 and 1 more]; CPT1B [PMID 6361812, 8132483, 9344464, 11567032, 14598172, 18175080 and 1 more]; CPT1C [PMID 6361812, 8132483, 11567032, 14598172, 18175080, 20591710]; CPT2 [PMID 1528846, 6361812, 8132483, 11567032, 14598172, 18175080 and 1 more]; CRAT [PMID 3759988, 6361812, 8132483, 11257506, 14598172]; SLC25A20 [PMID 6361812, 8132483, 14598172]; SPR [PMID 1735445, 1988962, 2355017, 6361812, 7892212, 8132483 and 1 more].
ELOVL6 controls transport of the chemical (R)-carnitine [PMID 6361812, 8132483, 14598172]; butyryl-CoA(4-) [PMID 6361812, 8132483, 14598172].